Representative synergistic interfaces in multicomponent catalysts illustrating cooperative reaction pathways
Bifunctional
Electrocatalysts with High-Entropy Alloys:
Bridging Hydrogen Evolution and Oxygen Reduction. Jialu Li, et al. Chem Mater. 2026 Apr 01;38(7). PMC13084987, F2

Representative synergistic interfaces in multicomponent catalysts illustrating cooperative reaction pathways. (a) A Pt–Ni­(OH)2 interface enables spatially separated HER steps, where Ni­(OH)2 promotes water dissociation and supplies protons, while adjacent Pt sites catalyze proton reduction, resulting in an efficient cooperative HER mechanism. Reproduced from Subbaraman et al., Science, 334, 1256–1260 (2011), AAAS.* (b) Dual-site surface architectures allow independent optimization of hydrogen-binding and hydroxyl-binding energies, alleviating conventional scaling constraints and enhancing alkaline ORR activity. (c) Ru–Pt interfacial synergy facilitates CO oxidation, in which Ru generates mobile OHads species that migrate to neighboring Pt sites to remove strongly bound CO, thereby mitigating catalyst poisoning and improving turnover. Reprinted with permission from ref . Copyright 2007, American Chemical Society
